RHEA:17309: arylesterase

Enzyme classification: EC 3.1.1.2, arylesterase
Equation: a phenyl acetate + H2O = a phenol + acetate + H(+)
Left side:
- a phenyl acetate [phenyl acetates]: CHEBI:140310; formula C8H3O2R5, charge 0; SMILES *c1c(*)c(*)c(OC(C)=O)c(*)c1*
- H2O [water]: CHEBI:15377; formula H2O, charge 0; SMILES O
Right side:
- a phenol [phenols]: CHEBI:33853; formula C6HOR5, charge 0; SMILES *c1c(*)c(*)c(O)c(*)c1*
- acetate: CHEBI:30089; formula C2H3O2, charge -1; SMILES CC(=O)[O-]
- H(+) [hydron]: CHEBI:15378; formula H, charge 1; SMILES [H+]
Reaction SMILES (left to right): *C1=C(*)C(*)=C(OC(C)=O)C(*)=C1*.[H]O[H]>>*C1=C(*)C(*)=C(O)C(*)=C1*.CC(=O)[O-].[H+]
Status: approved, chemically balanced.
Gene Ontology function: GO:0004064 arylesterase activity
Cross-references: MetaCyc ARYLESTERASE-RXN; KEGG R07342

Enzymes curated in Swiss-Prot (20 proteins, 13 organisms):
- Escherichia coli (strain K12): tesA, Thioesterase 1/protease 1/lysophospholipase L1 (P0ADA1; experimental; PMID:9070299)
- Homo sapiens (Human): PON1, Serum paraoxonase/arylesterase 1 (P27169; experimental; PMID:15098021, PMID:15772423, PMID:1673382, PMID:1718413, PMID:8393742); PON2, Serum paraoxonase/arylesterase 2 (Q15165; experimental; PMID:15772423); PON3, Serum paraoxonase/lactonase 3 (Q15166; experimental; PMID:15772423)
- Mus musculus (Mouse): Pon1, Serum paraoxonase/arylesterase 1 (P52430; experimental; PMID:15963993); Pon2, Serum paraoxonase/arylesterase 2 (Q62086; experimental; PMID:15963993); Pon3, Serum paraoxonase/lactonase 3 (Q62087; experimental; PMID:15963993)
- Oryctolagus cuniculus (Rabbit): PON1, Serum paraoxonase/arylesterase 1 (P27170; experimental; PMID:1718413); PON3, Serum paraoxonase/lactonase 3 (Q9BGN0)
- Pseudomonas fluorescens: estF, Arylesterase (P22862; experimental; PMID:1368608, PMID:15803517, PMID:7704276, PMID:9571805)
- Saccharolobus solfataricus (Sulfolobus solfataricus): are, Arylesterase (B5BLW5; experimental; PMID:18931117)
- Bos taurus (Bovine): PON2, Serum paraoxonase/arylesterase 2 (Q58DS7)
- Canis lupus familiaris (Dog) (Canis familiaris): PON2, Serum paraoxonase/arylesterase 2 (P54832)
- Escherichia coli O6:H1 (strain CFT073 / ATCC 700928 / UPEC): tesA, Thioesterase 1/protease 1/lysophospholipase L1 (P0ADA2; by similarity)
- Gallus gallus (Chicken): PON2, Serum paraoxonase/arylesterase 2 (Q90952)
- Meleagris gallopavo (Wild turkey): PON2, Serum paraoxonase/arylesterase 2 (Q91090)
- Rattus norvegicus (Rat): Pon1, Serum paraoxonase/arylesterase 1 (P55159; by similarity); Pon3, Serum paraoxonase/lactonase 3 (Q68FP2); Pon2, Serum paraoxonase/arylesterase 2 (Q6AXM8)
- Vibrio mimicus: Arylesterase (Q07792)

Literature: PMID:15213385, PMID:2152179, PMID:1718413, PMID:15963993, PMID:15772423, PMID:15098021, PMID:15835926, PMID:2822017
